fadD26 (Long-chain-fatty-acid--AMP ligase FadD26, P9WQ43), Mycobacterium tuberculosis H37Rv

Lipid metabolism enzyme curated in SwissLipids (SLP:000000985). Curated reactions: 2.

1. H+ + dodecanoate + ATP => dodecanoyl-AMP + diphosphate (RHEA:43713)
2. hexadecanoate + ATP + H+ => diphosphate + hexadecanoyl-AMP (RHEA:43709)